Pathway figure: Immunological basis of TCMR
Paper: The Immunological Basis of Liver Allograft Rejection. Vincenzo Ronca, et al. Front Immunol. 2020;11:2155. PMC7492390, F2
Text mining of the figure suggests these Homo sapiens genes: APC, CD4, CXCR3, CXCL9, CXCL10, IFNG

Caption: (A) Immunological basis of TCMR. Activated dendritic cells migrate to lymphoid tissue presenting alloantigen on MHC class I and II molecules. Interaction with naïve alloreactive T-cells in the presence of appropriate co-stimulatory molecules and a pro-inflammatory cytokine milieu results in proliferation of alloreactive CD4 + and CD8 + effector T-cells and subsequent B-cell proliferation. Migration to the liver is orchestrated by chemokines such as CXCL9 and CXCL10 interacting with the CXCR3 receptor on lymphocytes in addition to complex interactions with the unique immunomodulatory liver sinusoidal endothelial cells. Lymphocyte subsets such as Th17 cells have specific recruitment mechanisms, providing potential therapeutic targets. Cells of the innate immune system including macrophages, neutrophils and eosinophils are recruited to the liver and along with the effector T-cells mediate tissue damage, resulting in the clinical manifestations of TCMR. (B) Three pathways for antigen presentation. The strongest alloimmune response is generated by the direct pathway which occurs in the early post-transplant period. Upon activation, donor-derived dendritic cells migrate to the lymph node, displaying non-self donor antigens within non-self donor MHC molecules. This provides potent stimulation for the mounting of a rejection response. The indirect and semi-direct pathways involve recipient-derived dendritic cells displaying self and non-self MHC molecules respectively. Whilst not as potent as the direct pathway, they are still able to sustain ongoing rejection. (C) Antigen presentation within the liver generally promotes tolerogenic responses. Antigen is also presented within the allograft by endothelial cells, macrophages, hepatic stellate cells, hepatocytes and biliary epithelium, with increased presentation seen during episodes of inflammation. However, most interactions with naïve lymphocytes within the liver result in tolerance rather than rejection, with apoptosis of effector cells and a skewing of T-cell differentiation toward the regulatory T-cell phenotype through an immunosuppressive cytokine profile.
